A compound

Properties:
Formula: C6H11O6R

Reactions:
UDP-alpha-D-galactofuranose + this compound <=> UDP + beta-D-Galf-(1->5)-beta-D-galactofuranoside (R13372, EC 2.4.1.398)

Name of this compound: beta-D-Galactofuranoside
KEGG compound C22957

Comment:
Generic compound in reaction hierarchy

Cross-references:
PubChem: 500141088
ChEBI: 231865
